10-epi-juneol synthase
Rhea reaction RHEA:14485

Enzyme classification: EC 4.2.3.172, 10-epi-juneol synthase
Equation: (2E,6E)-farnesyl diphosphate + H2O = 10-epi-juneol + diphosphate
Left side:
- (2E,6E)-farnesyl diphosphate [2-trans,6-trans-farnesyl diphosphate(3−)]: CHEBI:175763; formula C15H25O7P2, charge -3; SMILES CC(C)=CCC/C(C)=C/CC/C(C)=C/COP(=O)([O-])OP(=O)([O-])[O-]
- H2O [water]: CHEBI:15377; formula H2O, charge 0; SMILES O
Right side:
- 10-epi-juneol: CHEBI:138037; formula C15H26O, charge 0; SMILES C=C1CCC[C@@]2(C)CC[C@@H](C(C)C)[C@H](O)[C@@H]12
- diphosphate [diphosphate(3−)]: CHEBI:33019; formula HO7P2, charge -3; SMILES O=P([O-])([O-])OP(=O)([O-])O
Reaction SMILES (left to right): CC(C)=CCC/C(C)=C/CC/C(C)=C/COP(=O)([O-])OP(=O)([O-])[O-].[H]O[H]>>[H][C@]12C(=C)CCC[C@@]1(C)CC[C@@H](C(C)C)[C@@H]2O.O=P([O-])([O-])OP(=O)([O-])O
Status: approved, chemically balanced.
Cross-references: MetaCyc RXN-18826; KEGG R11837

Enzymes curated in Swiss-Prot (1 proteins, 1 organisms):
- Inula hupehensis (Inula helianthus-aquatilis subsp. hupehensis): TPS1, 10-epi-juneol synthase (A0A1L2D3T3; physiological direction left-to-right; experimental; PMID:27231873)

Literature: PMID:27231873
